Titanocene Y
Homo sapiens, Comparative Toxicogenomics Database, MeSH C518838

Titanocene Y results in increased expression of mRNA:
- FASLG (PMID 21986259)
